Relations of Homo sapiens RNU7-75P in Comparative Toxicogenomics Database, through Pathway Commons

RNU7-75P is affected by methylparaben [PMID 31745603].